Frmd7 (MGI:MGI:2686379)
GO-CAM causal activity model. Organism: Mus musculus.

Annotated activities:
- Frmd7 acts causally upstream of or within negative regulation of protein binding [direct assay: PMID 23967341]
- Frmd7 acts causally upstream of or within positive regulation of lamellipodium assembly [direct assay: PMID 23967341]
- Frmd7 acts causally upstream of or within positive regulation of small GTPase mediated signal transduction [genetic interaction: PMID 23967341]
- Frmd7 acts causally upstream of or within negative regulation of stress fiber assembly [direct assay: PMID 23967341]
- Frmd7 has protein binding; input Arhgdia [physical interaction: PMID 23967341]